CyclinE1/CDK3
Type: complex
Organism: Homo sapiens
Identifier: SIGNOR-C546
Members: CCNE1, CDK3

Curated causal relations that act on it:
1. CCNE1 (G1/S-specific cyclin-E1) is a component of CyclinE1/CDK3 (complex).
  Evidence (PMID 37104883): Among them, CDK3 is critically important because it triggers the transitions of G0 to G1 and G1 to S phase through binding to cyclin C and cyclin E1, respectively.
2. CDK3 (Cyclin-dependent kinase 3) is a component of CyclinE1/CDK3 (complex).
  Evidence (PMID 37104883): Among them, CDK3 is critically important because it triggers the transitions of G0 to G1 and G1 to S phase through binding to cyclin C and cyclin E1, respectively.